UBXN10 (Homo sapiens): relations recorded in Comparative Toxicogenomics Database
Pathway Commons computed the links between genes from records about chemicals. Many just mean that two genes share a chemical or a treatment in the cited papers.

UBXN10 has its expression controlled by TGFB1 [PMID 30165855].
UBXN10 is affected by 17beta-estradiol [PMID 30165855]; Arsenic [PMID 25304211]; CGP 52608 [PMID 28238834]; S-(1,2-dichlorovinyl)-L-cysteine [PMID 35811015]; amiodarone [PMID 19774075]; benzo[a]pyrene [PMID 22316170, 27901495]; bis(2-ethylhexyl) phthalate [PMID 31163220]; lipopolysaccharide [PMID 35811015]; obeticholic acid [PMID 27939613]; paracetamol [PMID 26690555]; triclosan [PMID 30510588].
UBXN10 is in a complex with RORA.